dianhydro-3,4-diacetylgalactitol
Homo sapiens, Comparative Toxicogenomics Database, MeSH C027991

Dianhydro-3,4-diacetylgalactitol results in increased expression of protein:
- CCNB1, CDC25C (PMID 19741503)
- BAD (PMID 12567892)

Dianhydro-3,4-diacetylgalactitol results in increased cleavage of protein:
- DFFA, LMNB1, PARP1 (PMID 11978198)

Dianhydro-3,4-diacetylgalactitol results in decreased expression of protein:
- BCL2L1 (PMID 12567892)

Dianhydro-3,4-diacetylgalactitol results in increased activity of protein:
- CASP3 (PMID 11978198)

Dianhydro-3,4-diacetylgalactitol results in increased phosphorylation of protein:
- CDK1 (PMID 19741503)

Effects on cell and tissue processes:
- benzoylcarbonyl-aspartyl-glutamyl-valyl-aspartyl-fluoromethyl ketone inhibits the reaction [dianhydro-3,4-diacetylgalactitol results in increased activation of cysteine-type endopeptidase activity involved in apoptotic process], in HL-60 Cells (PMID 11978198, 12567892)
- benzyloxycarbonylvalyl-alanyl-aspartyl fluoromethyl ketone inhibits the reaction [dianhydro-3,4-diacetylgalactitol results in increased activation of cysteine-type endopeptidase activity involved in apoptotic process], in HL-60 Cells (PMID 11978198, 12567892)
- dianhydro-3,4-diacetylgalactitol results in increased activation of cysteine-type endopeptidase activity involved in apoptotic process, in HL-60 Cells (PMID 11978198, 12567892)
- dianhydro-3,4-diacetylgalactitol results in increased negative regulation of cell population proliferation, in Liver, Cell Line, Tumor (PMID 19741503)
- dianhydro-3,4-diacetylgalactitol results in increased negative regulation of cell population proliferation, in HL-60 Cells (PMID 11978198, 12567892)
- dianhydro-3,4-diacetylgalactitol results in increased positive regulation of apoptotic process, in Liver, Cell Line, Tumor (PMID 15473923)
- TP53 protein promotes the reaction [dianhydro-3,4-diacetylgalactitol results in increased positive regulation of apoptotic process], in Liver, Cell Line, Tumor (PMID 15473923)
- dianhydro-3,4-diacetylgalactitol results in increased regulation of cell cycle, in Liver, Cell Line, Tumor (PMID 19741503)
